Relations of Homo sapiens PRKCZ in HumanCyc, through Pathway Commons
These relations were computed from reaction records, so a cited paper may support only one of the underlying steps.

PRKCZ catalyses a step that follows the step catalysed by OGA [PMID 11788610].